N-Ethylmaleimide
KEGG compound C02441

Properties
* Formula: C6H7NO2
* Exact mass: 125.0477
* Mol weight: 125.13

Cross-references
* CAS: 128-53-0
* PubChem: 5463
* PDB-CCD: NEQ[PDBj]
* NIKKAJI: J21.254G
